# mmu-miR-3083-5p

Organism: Mus musculus
Source: miRTarBase
Content: experimentally tested microRNA to target interactions; genes are those of the organism named

Weak evidence from HITS-CLIP, PMID 19536157 (1):
Adamts14

Weak evidence from HITS-CLIP, PMID 21258322 (5):
- Cd93 (CD93 antigen)
- Adarb1 (adenosine deaminase, RNA-specific, B1)
- Zmym5 (zinc finger, MYM-type 5)
- Pbxip1 (pre B cell leukemia transcription factor interacting protein 1)
- Pkd2 (polycystin 2, transient receptor potential cation channel)

Weak evidence from HITS-CLIP, PMID 23142080 (3):
- Ago1 (argonaute RISC catalytic subunit 1)
- Ncbp3 (nuclear cap binding subunit 3)
- Apcdd1 (adenomatosis polyposis coli down-regulated 1)

Weak evidence from HITS-CLIP, PMID 23597149 (1):
Cep170b

Weak evidence from HITS-CLIP, PMID 25083871 (1):
Cpox
